SCW4, Scw4p (Saccharomyces cerevisiae S288c)
============================================

Lipid-related gene in the LIPID MAPS Proteome Database (LMP007519). Gene ID 853196. UniProt P53334.

Synonyms: -
Alternate names: Scw4p
EC Number: 3.2.1.-
Function: Glucanases possibly play a role in cell expansion during growth, in cell-cell fusion during mating, and in spore release during sporulation. {ECO:0000250}.
Ptm: N-glycosylated. {ECO:0000269 PubMed:19756047}.
Similarity: Belongs to the glycosyl hydrolase 17 family. {ECO:0000305}.
Subcellular Location: Secreted, cell wall {ECO:0000269 PubMed:9748433}.
GO function: glucosidase activity (ISS)
GO process: carbohydrate metabolic process (IEA); cell wall organization (IEA); conjugation with cellular fusion (IGI)
GO component: extracellular region (IDA); fungal-type cell wall (IDA); vacuole (IDA)
Domains: Glycoside hydrolase superfamily; Glycoside hydrolase, catalytic domain; Glycoside hydrolase, family 17